Text mining of the figure suggests these Homo sapiens genes: NOD2, MYD88, TRAF6, TLR4

Caption: NOD2/TLR4 signaling pathway. NOD2 activation by CARD-CARD dimmer formation results in binding to RICK kinase (RIP-like interacting CLARP kinase). RICK then activates the nuclear factor kB inhibitor (IkB) kinase complex (IKK) via phosphorylation of IKKc. The IKK complex next phosphorylates IkB resulting in nuclear factor kB (NFkB) translocation to the nuclei and transcriptional activation of NFkB responsive genes, such as pro-inflammatory cytokines or defensins. TLR4 induces activation through other molecules (Myd88, IRAK and TRAF6).
Paper: Current concept on the pathogenesis of inflammatory bowel disease-crosstalk between genetic and microbial factors: Pathogenic bacteria and altered bacterial sensing or changes in mucosal integrity take “toll”. Peter Laszlo Lakatos, et al. World J Gastroenterol. 2006 Mar 28;12(12):1829-1841. PMC4087507, F1
Pathway figure: NOD2/TLR4 signaling pathway
